MetaCyc pathway: UDP-β-L-arabinose biosynthesis I (from UDP-α-D-xylose)

2 reactions in ModelSEED biochemistry, ordered through shared intermediates.

1. rxn01075 | UDP-L-arabinose 4-epimerase | UDP-L-arabinose <=> UDP-xylose | EC 5.1.3.5; dG'0 0.0 +/- 0.1 kcal/mol (openTECR)
2. rxn27405 | UDP-D-xylose 4-epimerase | UDP-L-ARABINOSE <=> UDP-xylose | EC 5.1.3.5; dG'0 0.0 +/- 0.1 kcal/mol (openTECR)

Classes: UDP-sugar Biosynthesis; Interconversions; Sugar Nucleotide Biosynthesis; Activation/Inactivation/Interconversion; Sugar Biosynthesis; Carbohydrate Biosynthesis

Contained in: UDP-sugars interconversion